Compound: Prodigiosin
KEGG compound C21565
Also called: 4-Methoxy-5-((5-methyl-4-pentyl-2H-pyrrol-2-ylidene)methyl)-2,2'-bipyrrole

Properties:
- Formula: C20H25N3O
- Exact mass: 323.1998
- Mol weight: 323.43

Reactions:
- 4-Methoxy-2,2'-bipyrrole-5-carbaldehyde + 2-Methyl-3-n-amyl-pyrrole + ATP <=> Prodigiosin + ADP + Orthophosphate (R11662)

Pathways:
- Prodigiosin biosynthesis (map00333)
- Metabolic pathways (map01100)
- Biosynthesis of secondary metabolites (map01110)

Modules:
- Prodigiosin biosynthesis, L-proline => prodigiosin (M00837)

Classification:
- Secondary metabolites in pathway maps [br08011.html] > Biosynthetic pathways and modules of secondary metabolites

Cross-references:
- PubChem: 340076547
